Innate Immunity in the Lungs
Innate Immunity in the Lungs. Thomas R. Martin, et al. Proc Am Thorac Soc. 2005 Dec;2(5):403-411. PMC2713330, Figure 1.

Simplified diagram of some Toll-like receptor (TLR) signaling pathways. Flagellin binds to TLR5; lipoproteins bind to cooperative clusters of TLR2, -1, and -6; LPS binds to the complex formed by CD14, MD-2, and TLR4; and bacterial DNA binds to TLR9, which is located in the membrane of phagolysosomes. MyD88 has a key role in the proximal signaling by these TLRs. Two LPS signaling pathways diverge from TLR4, LPS-1 and LPS-2. The LPS-1 pathway is mediated by MyD88 and through IRAK-4 and IRAK-1 leads to nuclear factor (NF)-kB activation and cytokine production. The LPS-2 pathway is mediated by TRAM and TRIF and leads to the production of Type I interferons and nitric oxide, and has a role in the adjuvant effect of LPS in adaptive immune responses. A more complete signaling map can be found in Reference .

Possible Homo sapiens genes, matched automatically to the figure's text: TLR2, TLR1, TLR6, TLR4, TLR3, CD14, TLR5, TLR9, TAB1, TAB2, TBK1, TRAF6, IRF3, IL1B, MYD88, IRAK1, TIRAP, IRAK4
